L-idonate degradation in Escherichia coli O6:H1 (strain CFT073 / ATCC 700928 / UPEC)

Class: Carbohydrate acid metabolism

Member: 5-keto-D-gluconate 5-reductase, gene idnO (c5367), UniProt P0A9Q0, EC 1.1.1.69
  D-gluconate + NAD(+) = 5-dehydro-D-gluconate + NADH + H(+) [RHEA:23940]
  D-gluconate + NADP(+) = 5-dehydro-D-gluconate + NADPH + H(+) [RHEA:23936]
  Function: Catalyzes the reduction of 5-keto-D-gluconate to D-gluconate, using either NADH or NADPH. Is likely involved in an L-idonate degradation pathway that allows E.coli to utilize L-idonate as the sole carbon and energy source. Is also able to catalyze the reverse reaction in vitro, but the D-gluconate oxidation by the enzyme can only proceed with NAD.
  Evidence for the pathway: by similarity
